Schematic diagram on the molecular mechanism of the anti-adipogenic effect of 10-HDA in 3 T3-L1 preadipocytes
Bioassay-guided isolation of active anti-adipogenic compound from royal jelly and the study of possible mechanisms. Prakash Raj Pandeya, et al. BMC Complement Altern Med. 2019;19:33. PMC6352437, Fig. 8

Schematic diagram on the molecular mechanism of the anti-adipogenic effect of 10-HDA in 3 T3-L1 preadipocytes. 10-HDA inhibited the accumulation of lipid droplets within 3 T3-L1 adipocyte via two possible mechanisms; by inhibiting cAMP/PKA pathway and p-Akt and MAPK dependent insulin signaling pathway. ATP: adenosine triphosphate; PKA: protein kinase A; MAPK: mitogen-activated protein kinase; ADIPOQ: adiponectin precursor gene; LPL: lipoprotein lipase; FFA: free fatty acids; TG: triacylglycerol

Possible Homo sapiens genes, matched automatically to the figure's text: TG, FABP4, EBP, ADIPOQ, LPL
